transcriptional adapter 2-beta
KEGG ortholog K15127
Symbol: TADA2B

Functional classification:
- KEGG Orthology (KO) > Brite Hierarchies > Protein families: genetic information processing > Transcription machinery
- KEGG Orthology (KO) > Brite Hierarchies > Protein families: genetic information processing > Chromosome and associated proteins
- Transcription machinery > Eukaryotic type > RNA polymerase II system > Coactivators > SAGA/TFTC/STAGA complex
- Chromosome and associated proteins > Eukaryotic type > Histone modification proteins > HAT complexes > STAGA complex
- Chromosome and associated proteins > Eukaryotic type > Histone modification proteins > HAT complexes > TFTC complex

Genes in model organisms:
- Homo sapiens (human): TADA2B
- Mus musculus (house mouse): Tada2b
- Drosophila melanogaster (fruit fly): Ada2b
- Caenorhabditis elegans (nematode): ada-2
- Rattus norvegicus (rat): Tada2b
- Danio rerio (zebrafish): tada2b

References:
- Nagy Z and Tora L. Distinct GCN5/PCAF-containing complexes function as co-activators and are involved in transcription factor and global histone acetylation. Oncogene 26:5341-57 (2007) PMID:17694077
- Barlev NA et al. A novel human Ada2 homologue functions with Gcn5 or Brg1 to coactivate transcription. Mol Cell Biol 23:6944-57 (2003) PMID:12972612
